cholesteryl oleate
Mus musculus, Comparative Toxicogenomics Database, MeSH C014409

Interactions in context:
- [LIPC gene mutant form co-treated with LIPG gene mutant form] results in increased abundance of cholesteryl oleate (PMID 24777581)
- LIPG gene mutant form results in increased abundance of cholesteryl oleate (PMID 24777581)
